Regulon: CNAG_01626 regulon
Organism: Cryptococcus neoformans H99
Source: YEASTRACT+ (part 2 of 2)
Targets: 2660 genes: 0 with DNA binding evidence, 2660 with expression evidence, 0 with both
Sign: positive means that the factor raises the gene's expression
Systematic name: CNAG_01626
Product: transcriptional adapter 2-alpha

CNAG_01854, CNAG_01864, CNAG_01867, CNAG_01874, CNAG_01875, CNAG_01877, CNAG_01891, CNAG_01897, CNAG_01907, CNAG_01909, CNAG_01918, CNAG_01919, CNAG_01926, CNAG_01941, CNAG_01942, CNAG_01943, CNAG_01954, CNAG_01956, CNAG_01959, CNAG_01961, CNAG_01962, CNAG_01970, CNAG_02000, CNAG_02001, CNAG_02002,
CNAG_08013, CNAG_02004, CNAG_02006, CNAG_02008, CNAG_07619, CNAG_05989, CNAG_05990, CNAG_05991, CNAG_05999, CNAG_06000, CNAG_06007, CNAG_06008, CNAG_06013, CNAG_06021, CNAG_06028, CNAG_06030, CNAG_06059, CNAG_06060, CNAG_06065, CNAG_06075, CNAG_06090, CNAG_06092, CNAG_06103, CNAG_06109, CNAG_06118,
CNAG_06131, CNAG_06136, CNAG_06149, CNAG_06152, CNAG_06157, CNAG_06158, CNAG_06161, CNAG_06162, CNAG_06166, CNAG_06167, CNAG_06174, CNAG_06175, CNAG_06182, CNAG_06184, CNAG_06185, CNAG_06193, CNAG_06207, CNAG_06213, CNAG_06214, CNAG_06215, CNAG_06216, CNAG_06232, CNAG_06244, CNAG_06246, CNAG_07924,
CNAG_07925, CNAG_07926, CNAG_06277, CNAG_06282, CNAG_06284, CNAG_06289, CNAG_06293, CNAG_06299, CNAG_06301, CNAG_06309, CNAG_06325, CNAG_06335, CNAG_06354, CNAG_06374, CNAG_06380, CNAG_06408, CNAG_06425, CNAG_06427, CNAG_07938, CNAG_06431, CNAG_06434, CNAG_06435, CNAG_06454, CNAG_06459, CNAG_06460,
CNAG_07942, CNAG_06468, CNAG_06472, CNAG_06473, CNAG_06487, CNAG_06493, CNAG_06498, CNAG_06499, CNAG_06501, CNAG_06506, CNAG_06515, CNAG_06519, CNAG_08020, CNAG_05339, CNAG_05342, CNAG_07033, CNAG_05349, CNAG_05366, CNAG_07873, CNAG_05371, CNAG_05372, CNAG_05383, CNAG_05390, CNAG_05391, CNAG_05400,
CNAG_05401, CNAG_05410, CNAG_05416, CNAG_08023, CNAG_05419, CNAG_05428, CNAG_05429, CNAG_05431, CNAG_05435, CNAG_05439, CNAG_05445, CNAG_05463, CNAG_07878, CNAG_05499, CNAG_07884, CNAG_05516, CNAG_05522, CNAG_05531, CNAG_05540, CNAG_05550, CNAG_05579, CNAG_05581, CNAG_05599, CNAG_05615, CNAG_05616,
CNAG_05617, CNAG_05622, CNAG_05639, CNAG_05649, CNAG_05652, CNAG_05653, CNAG_05658, CNAG_05662, CNAG_05665, CNAG_09004, CNAG_09011

RNA-seq analysis - WT vs TF Deletion (indirect evidence; PMID 22174677). Strain KN99. Condition: Cells cultured overnight in YPD liquid medium (1% yeast extract, 2% peptone, 2% glucose) at 30°C with shaking (230 rpm). Then shifted to capsule non-inducing condition — DMEM, 30°C, room air for 90 min. Genes positively regulated (658):
CNAG_00010, CNAG_00023, CNAG_00029, CNAG_00039, CNAG_00051, CNAG_00052, CNAG_00068, CNAG_00070, CNAG_00077, CNAG_00080, CNAG_00081, CNAG_00124, CNAG_00141, CNAG_00147, CNAG_00162, CNAG_00164, CNAG_00165, CNAG_00178, CNAG_00183, CNAG_00192, CNAG_07318, CNAG_07333, CNAG_00238, CNAG_07344, CNAG_00272,
CNAG_00280, CNAG_00290, CNAG_00291, CNAG_00300, CNAG_00302, CNAG_00306, CNAG_00313, CNAG_00332, CNAG_00348, CNAG_00358, CNAG_00373, CNAG_00374, CNAG_00377, CNAG_00378, CNAG_07358, CNAG_00408, CNAG_00444, CNAG_00456, CNAG_00461, CNAG_00465, CNAG_00466, CNAG_00467, CNAG_00512, CNAG_00529, CNAG_00531,
CNAG_00539, CNAG_00540, CNAG_00541, CNAG_00542, CNAG_00547, CNAG_00557, CNAG_00558, CNAG_00569, CNAG_00581, CNAG_00582, CNAG_00587, CNAG_00588, CNAG_00589, CNAG_00594, CNAG_00596, CNAG_00597, CNAG_00598, CNAG_00601, CNAG_00604, CNAG_00609, CNAG_00619, CNAG_07376, CNAG_00667, CNAG_00674, CNAG_00675,
CNAG_00679, CNAG_00685, CNAG_00688, CNAG_00697, CNAG_00699, CNAG_00701, CNAG_00702, CNAG_00733, CNAG_00741, CNAG_00744, CNAG_00746, CNAG_00749, CNAG_00754, CNAG_00781, CNAG_00787, CNAG_00790, CNAG_00791, CNAG_00806, CNAG_00815, CNAG_00826, CNAG_07392, CNAG_06786, CNAG_06785, CNAG_07962, CNAG_06765,
CNAG_06762, CNAG_06761, CNAG_06760, CNAG_06758, CNAG_06751, CNAG_06750, CNAG_06743, CNAG_06727, CNAG_06706, CNAG_03598, CNAG_03600, CNAG_03603, CNAG_03604, CNAG_03644, CNAG_03647, CNAG_03669, CNAG_03710, CNAG_07475, CNAG_03716, CNAG_03719, CNAG_03725, CNAG_03731, CNAG_03735, CNAG_03742, CNAG_03764,
CNAG_03775, CNAG_03777, CNAG_03807, CNAG_03829, CNAG_03845, CNAG_03848, CNAG_03859, CNAG_03861, CNAG_07483, CNAG_03883, CNAG_03884, CNAG_03889, CNAG_03894, CNAG_03910, CNAG_03922, CNAG_03936, CNAG_07488, CNAG_04010, CNAG_07489, CNAG_04025, CNAG_04027, CNAG_04030, CNAG_04036, CNAG_04038, CNAG_04040,
CNAG_04042, CNAG_04094, CNAG_04097, CNAG_03045, CNAG_03018, CNAG_07968, CNAG_03013, CNAG_03012, CNAG_03011, CNAG_02967, CNAG_02966, CNAG_02958, CNAG_02942, CNAG_02938, CNAG_02934, CNAG_02930, CNAG_02922, CNAG_02916, CNAG_02891, CNAG_02882, CNAG_02869, CNAG_02865, CNAG_02857, CNAG_02856, CNAG_02855,
CNAG_02840, CNAG_07519, CNAG_02826, CNAG_02822, CNAG_02798, CNAG_02797, CNAG_02791, CNAG_02790, CNAG_02789, CNAG_02788, CNAG_02777, CNAG_02769, CNAG_02752, CNAG_02735, CNAG_02705, CNAG_02685, CNAG_02684, CNAG_02665, CNAG_02664, CNAG_02656, CNAG_07162, CNAG_07555, CNAG_02581, CNAG_02577, CNAG_02572,
CNAG_02561, CNAG_07972, CNAG_07576, CNAG_06916, CNAG_06917, CNAG_06923, CNAG_06924, CNAG_07582, CNAG_06931, CNAG_07796, CNAG_04949, CNAG_04969, CNAG_04983, CNAG_05012, CNAG_05028, CNAG_07805, CNAG_07806, CNAG_05061, CNAG_05069, CNAG_05075, CNAG_05078, CNAG_05079, CNAG_05114, CNAG_05140, CNAG_05147,
CNAG_05148, CNAG_05154, CNAG_05158, CNAG_05159, CNAG_05160, CNAG_05161, CNAG_05166, CNAG_05180, CNAG_05198, CNAG_05235, CNAG_05263, CNAG_05264, CNAG_05265, CNAG_05273, CNAG_05276, CNAG_05277, CNAG_05289, CNAG_07826, CNAG_05312, CNAG_05313, CNAG_05315, CNAG_05317, CNAG_07402, CNAG_06838, CNAG_06822,
CNAG_06820, CNAG_07405, CNAG_06814, CNAG_06812, CNAG_06808, CNAG_06971, CNAG_07015, CNAG_07411, CNAG_01457, CNAG_01442, CNAG_01439, CNAG_01414, CNAG_01377, CNAG_01370, CNAG_01354, CNAG_01323, CNAG_01314, CNAG_01310, CNAG_01291, CNAG_01283, CNAG_01278, CNAG_01266, CNAG_01263, CNAG_06946, CNAG_06947,
CNAG_01248, CNAG_01238, CNAG_01237, CNAG_01232, CNAG_01231, CNAG_01215, CNAG_01186, CNAG_01172, CNAG_01164, CNAG_01151, CNAG_01150, CNAG_01140, CNAG_01139, CNAG_01126, CNAG_01120, CNAG_01119, CNAG_01110, CNAG_01106, CNAG_01097, CNAG_01089, CNAG_01088, CNAG_01084, CNAG_01080, CNAG_01053, CNAG_01047,
CNAG_01046, CNAG_01044, CNAG_01039, CNAG_01026, CNAG_01015, CNAG_01010, CNAG_01005, CNAG_01003, CNAG_00979, CNAG_00964, CNAG_00960, CNAG_00919, CNAG_07448, CNAG_00905, CNAG_00903, CNAG_00891, CNAG_00883, CNAG_00879, CNAG_00876, CNAG_00873, CNAG_00872, CNAG_00871, CNAG_00870, CNAG_02552, CNAG_02527,
CNAG_02516, CNAG_02479, CNAG_02455, CNAG_02437, CNAG_02402, CNAG_02386, CNAG_02374, CNAG_02363, CNAG_02362, CNAG_02353, CNAG_02333, CNAG_02326, CNAG_02323, CNAG_02322, CNAG_02307, CNAG_02299, CNAG_02286, CNAG_07636, CNAG_02255, CNAG_02237, CNAG_02225, CNAG_02223, CNAG_02202, CNAG_02176, CNAG_02103,
CNAG_02088, CNAG_02083, CNAG_02065, CNAG_02063, CNAG_02055, CNAG_02050, CNAG_02048, CNAG_06541, CNAG_06542, CNAG_06554, CNAG_07658, CNAG_06585, CNAG_06603, CNAG_06606, CNAG_06610, CNAG_06630, CNAG_06631, CNAG_06638, CNAG_06640, CNAG_06653, CNAG_06657, CNAG_06663, CNAG_06679, CNAG_06694, CNAG_06695,
CNAG_05674, CNAG_05677, CNAG_05685, CNAG_05697, CNAG_05722, CNAG_05742, CNAG_05767, CNAG_05785, CNAG_05803, CNAG_05812, CNAG_05813, CNAG_05842, CNAG_05852, CNAG_05867, CNAG_05868, CNAG_05870, CNAG_05873, CNAG_05893, CNAG_05913, CNAG_07690, CNAG_07188, CNAG_07693, CNAG_07694, CNAG_07699, CNAG_05965,
CNAG_05973, CNAG_05982, CNAG_03110, CNAG_03113, CNAG_03122, CNAG_03140, CNAG_03168, CNAG_03173, CNAG_03204, CNAG_03206, CNAG_03250, CNAG_03263, CNAG_03291, CNAG_03293, CNAG_03295, CNAG_03339, CNAG_03340, CNAG_03347, CNAG_03359, CNAG_03382, CNAG_03389, CNAG_03398, CNAG_03399, CNAG_03418, CNAG_03433,
CNAG_03434, CNAG_03438, CNAG_07733, CNAG_03447, CNAG_03454, CNAG_03455, CNAG_03461, CNAG_03474, CNAG_03493, CNAG_03503, CNAG_03518, CNAG_03524, CNAG_07746, CNAG_03552, CNAG_03554, CNAG_03570, CNAG_03572, CNAG_07751, CNAG_06967, CNAG_04101, CNAG_04103, CNAG_04113, CNAG_04136, CNAG_04147, CNAG_04162,
CNAG_04164, CNAG_04168, CNAG_04169, CNAG_04186, CNAG_04189, CNAG_04210, CNAG_04215, CNAG_04243, CNAG_04269, CNAG_04283, CNAG_04287, CNAG_04311, CNAG_04312, CNAG_04323, CNAG_04336, CNAG_04343, CNAG_04356, CNAG_04362, CNAG_04374, CNAG_04393, CNAG_07767, CNAG_07770, CNAG_04444, CNAG_04474, CNAG_04504,
CNAG_04507, CNAG_04508, CNAG_04515, CNAG_04516, CNAG_04518, CNAG_04520, CNAG_07782, CNAG_04920, CNAG_04904, CNAG_04901, CNAG_04874, CNAG_04862, CNAG_04847, CNAG_04842, CNAG_04822, CNAG_04818, CNAG_04794, CNAG_04773, CNAG_04769, CNAG_04768, CNAG_04756, CNAG_04755, CNAG_04736, CNAG_04735, CNAG_04732,
CNAG_04730, CNAG_04684, CNAG_04612, CNAG_04599, CNAG_04597, CNAG_04596, CNAG_04585, CNAG_04575, CNAG_07863, CNAG_04564, CNAG_07867, CNAG_01475, CNAG_01485, CNAG_01489, CNAG_01497, CNAG_01498, CNAG_01499, CNAG_01500, CNAG_01501, CNAG_01502, CNAG_01523, CNAG_01530, CNAG_01547, CNAG_01551, CNAG_01561,
CNAG_01562, CNAG_01563, CNAG_01574, CNAG_01580, CNAG_01583, CNAG_01611, CNAG_01614, CNAG_01626, CNAG_01649, CNAG_01681, CNAG_01683, CNAG_07597, CNAG_01686, CNAG_01694, CNAG_01703, CNAG_01706, CNAG_01707, CNAG_01713, CNAG_01714, CNAG_01721, CNAG_01737, CNAG_01742, CNAG_01744, CNAG_01745, CNAG_01760,
CNAG_01761, CNAG_01765, CNAG_01768, CNAG_01792, CNAG_01796, CNAG_01803, CNAG_01813, CNAG_01815, CNAG_01819, CNAG_01855, CNAG_01863, CNAG_01889, CNAG_01939, CNAG_01946, CNAG_01960, CNAG_01964, CNAG_01965, CNAG_01980, CNAG_01981, CNAG_01983, CNAG_01984, CNAG_01988, CNAG_01991, CNAG_01995, CNAG_02010,
CNAG_02011, CNAG_06020, CNAG_06031, CNAG_06033, CNAG_06034, CNAG_06081, CNAG_06088, CNAG_06097, CNAG_06102, CNAG_06104, CNAG_06120, CNAG_06126, CNAG_06145, CNAG_06155, CNAG_06186, CNAG_06200, CNAG_06208, CNAG_06213, CNAG_06220, CNAG_06249, CNAG_06250, CNAG_07917, CNAG_06265, CNAG_06278, CNAG_06283,
CNAG_06292, CNAG_07928, CNAG_06311, CNAG_07933, CNAG_06327, CNAG_06330, CNAG_06333, CNAG_06338, CNAG_06343, CNAG_06346, CNAG_06348, CNAG_06350, CNAG_06351, CNAG_06364, CNAG_06378, CNAG_06389, CNAG_06405, CNAG_06407, CNAG_06422, CNAG_07937, CNAG_06432, CNAG_06448, CNAG_06450, CNAG_06452, CNAG_06467,
CNAG_06507, CNAG_06517, CNAG_05350, CNAG_05351, CNAG_05369, CNAG_05375, CNAG_05385, CNAG_05392, CNAG_05408, CNAG_05411, CNAG_05425, CNAG_05440, CNAG_05452, CNAG_05457, CNAG_05459, CNAG_08025, CNAG_05477, CNAG_05524, CNAG_05527, CNAG_05539, CNAG_05554, CNAG_05573, CNAG_05586, CNAG_05590, CNAG_05591,
CNAG_05595, CNAG_05601, CNAG_05602, CNAG_05621, CNAG_05626, CNAG_05633, CNAG_05636, CNAG_05650

RNA-seq analysis - WT vs TF Deletion (indirect evidence; PMID 22174677). Strain KN99. Condition: Cells cultured overnight in YPD liquid medium (1% yeast extract, 2% peptone, 2% glucose) at 30°C with shaking (230 rpm). Then shifted to capsule non-inducing condition — DMEM, 30°C, room air for 90 min. Genes negatively regulated (883):
CNAG_00036, CNAG_00038, CNAG_00057, CNAG_00059, CNAG_00072, CNAG_00076, CNAG_00085, CNAG_00088, CNAG_00091, CNAG_00092, CNAG_00100, CNAG_00111, CNAG_00115, CNAG_00127, CNAG_00133, CNAG_00134, CNAG_00149, CNAG_07314, CNAG_00172, CNAG_00177, CNAG_00180, CNAG_00181, CNAG_00187, CNAG_00194, CNAG_00229,
CNAG_00232, CNAG_00247, CNAG_00248, CNAG_00259, CNAG_07347, CNAG_00301, CNAG_00337, CNAG_00351, CNAG_00356, CNAG_00364, CNAG_00369, CNAG_07951, CNAG_00393, CNAG_00399, CNAG_00445, CNAG_07362, CNAG_00485, CNAG_07952, CNAG_00490, CNAG_00498, CNAG_00499, CNAG_00510, CNAG_00524, CNAG_00537, CNAG_00538,
CNAG_00544, CNAG_00590, CNAG_00607, CNAG_00632, CNAG_00636, CNAG_00640, CNAG_00666, CNAG_00668, CNAG_00669, CNAG_00672, CNAG_00680, CNAG_00681, CNAG_00686, CNAG_00700, CNAG_00703, CNAG_00707, CNAG_00711, CNAG_00730, CNAG_00739, CNAG_00745, CNAG_00761, CNAG_07960, CNAG_00765, CNAG_00770, CNAG_00771,
CNAG_00776, CNAG_00779, CNAG_00780, CNAG_00783, CNAG_00793, CNAG_00799, CNAG_00804, CNAG_00811, CNAG_00816, CNAG_00817, CNAG_00821, CNAG_00836, CNAG_00847, CNAG_00848, CNAG_00854, CNAG_06800, CNAG_06798, CNAG_06796, CNAG_06795, CNAG_06792, CNAG_06781, CNAG_06759, CNAG_06756, CNAG_07463, CNAG_06726,
CNAG_06725, CNAG_06714, CNAG_06703, CNAG_03599, CNAG_03618, CNAG_03623, CNAG_03636, CNAG_03651, CNAG_03658, CNAG_03664, CNAG_03666, CNAG_03667, CNAG_03674, CNAG_03695, CNAG_03715, CNAG_03729, CNAG_03730, CNAG_03739, CNAG_03747, CNAG_03763, CNAG_03767, CNAG_03789, CNAG_03790, CNAG_03805, CNAG_03810,
CNAG_03811, CNAG_03812, CNAG_03814, CNAG_03817, CNAG_03819, CNAG_03837, CNAG_03857, CNAG_03858, CNAG_03876, CNAG_03891, CNAG_03899, CNAG_03923, CNAG_03926, CNAG_03951, CNAG_03956, CNAG_03958, CNAG_03959, CNAG_03968, CNAG_03974, CNAG_03977, CNAG_03983, CNAG_03987, CNAG_03989, CNAG_03993, CNAG_03996,
CNAG_03998, CNAG_04001, CNAG_04004, CNAG_04011, CNAG_04014, CNAG_04017, CNAG_04018, CNAG_04021, CNAG_04026, CNAG_04037, CNAG_04053, CNAG_04054, CNAG_04055, CNAG_04063, CNAG_04072, CNAG_04079, CNAG_04082, CNAG_06983, CNAG_07499, CNAG_03072, CNAG_03069, CNAG_03065, CNAG_03059, CNAG_03058, CNAG_03048,
CNAG_03044, CNAG_03040, CNAG_03039, CNAG_03038, CNAG_03023, CNAG_03022, CNAG_03020, CNAG_03019, CNAG_03015, CNAG_03010, CNAG_03008, CNAG_03007, CNAG_03004, CNAG_03000, CNAG_02998, CNAG_02995, CNAG_02994, CNAG_02992, CNAG_02991, CNAG_02990, CNAG_02988, CNAG_02986, CNAG_02981, CNAG_02964, CNAG_07512,
CNAG_02939, CNAG_02931, CNAG_02928, CNAG_02915, CNAG_02906, CNAG_02903, CNAG_02898, CNAG_02884, CNAG_02880, CNAG_02874, CNAG_02867, CNAG_02866, CNAG_02854, CNAG_02848, CNAG_02842, CNAG_02838, CNAG_02825, CNAG_02820, CNAG_02814, CNAG_02810, CNAG_02765, CNAG_02761, CNAG_02759, CNAG_02754, CNAG_02748,
CNAG_02738, CNAG_02729, CNAG_02717, CNAG_02714, CNAG_02692, CNAG_02690, CNAG_02677, CNAG_02675, CNAG_02667, CNAG_02663, CNAG_07531, CNAG_07538, CNAG_07541, CNAG_07546, CNAG_07547, CNAG_07554, CNAG_07561, CNAG_07565, CNAG_07573, CNAG_02589, CNAG_02585, CNAG_02578, CNAG_02575, CNAG_07574, CNAG_02568,
CNAG_02563, CNAG_02562, CNAG_06879, CNAG_06881, CNAG_06882, CNAG_06893, CNAG_06897, CNAG_06902, CNAG_06906, CNAG_06914, CNAG_06919, CNAG_06930, CNAG_04937, CNAG_04943, CNAG_04948, CNAG_04953, CNAG_04994, CNAG_07801, CNAG_05031, CNAG_05035, CNAG_05036, CNAG_07807, CNAG_05058, CNAG_05109, CNAG_05112,
CNAG_05117, CNAG_05123, CNAG_05134, CNAG_05139, CNAG_05146, CNAG_05151, CNAG_05167, CNAG_05169, CNAG_05170, CNAG_05185, CNAG_05196, CNAG_05215, CNAG_05223, CNAG_05227, CNAG_05232, CNAG_05242, CNAG_05247, CNAG_05254, CNAG_05256, CNAG_05258, CNAG_07824, CNAG_05283, CNAG_05284, CNAG_05285, CNAG_05293,
CNAG_05300, CNAG_05301, CNAG_05303, CNAG_05306, CNAG_05308, CNAG_05311, CNAG_05320, CNAG_06866, CNAG_06865, CNAG_06860, CNAG_07979, CNAG_06847, CNAG_07403, CNAG_06811, CNAG_01448, CNAG_01446, CNAG_01440, CNAG_07415, CNAG_01413, CNAG_01404, CNAG_01403, CNAG_01397, CNAG_01396, CNAG_01391, CNAG_01389,
CNAG_01379, CNAG_01375, CNAG_01359, CNAG_01351, CNAG_01349, CNAG_01348, CNAG_01343, CNAG_01335, CNAG_01333, CNAG_01332, CNAG_01303, CNAG_01300, CNAG_01285, CNAG_07428, CNAG_01276, CNAG_01275, CNAG_01272, CNAG_01264, CNAG_01261, CNAG_01257, CNAG_01246, CNAG_01236, CNAG_01230, CNAG_01224, CNAG_01187,
CNAG_01181, CNAG_01175, CNAG_01171, CNAG_01159, CNAG_01155, CNAG_01152, CNAG_01145, CNAG_01144, CNAG_01137, CNAG_01133, CNAG_01132, CNAG_01128, CNAG_01109, CNAG_01105, CNAG_01104, CNAG_01103, CNAG_01102, CNAG_01087, CNAG_01081, CNAG_01060, CNAG_01049, CNAG_01043, CNAG_01035, CNAG_01019, CNAG_01014,
CNAG_00995, CNAG_00976, CNAG_07445, CNAG_00941, CNAG_00934, CNAG_00932, CNAG_00930, CNAG_00920, CNAG_00906, CNAG_00902, CNAG_00890, CNAG_00886, CNAG_00869, CNAG_00866, CNAG_02558, CNAG_02546, CNAG_02526, CNAG_02519, CNAG_02515, CNAG_02503, CNAG_02491, CNAG_02476, CNAG_02473, CNAG_02443, CNAG_02442,
CNAG_02422, CNAG_02418, CNAG_02412, CNAG_02406, CNAG_02394, CNAG_02382, CNAG_02378, CNAG_02375, CNAG_02372, CNAG_02364, CNAG_02359, CNAG_02351, CNAG_02345, CNAG_02335, CNAG_02332, CNAG_02331, CNAG_02330, CNAG_02327, CNAG_02296, CNAG_02295, CNAG_02288, CNAG_02285, CNAG_07635, CNAG_07638, CNAG_07639,
CNAG_02263, CNAG_02257, CNAG_02239, CNAG_02230, CNAG_02227, CNAG_02226, CNAG_02215, CNAG_02214, CNAG_02208, CNAG_02205, CNAG_02194, CNAG_02193, CNAG_02182, CNAG_02181, CNAG_02177, CNAG_02165, CNAG_02162, CNAG_02156, CNAG_02147, CNAG_02144, CNAG_02143, CNAG_02138, CNAG_02134, CNAG_02130, CNAG_02126,
CNAG_02120, CNAG_02119, CNAG_02114, CNAG_02113, CNAG_02100, CNAG_02099, CNAG_02095, CNAG_02093, CNAG_02092, CNAG_02078, CNAG_02072, CNAG_02070, CNAG_02067, CNAG_02057, CNAG_02051, CNAG_02023, CNAG_06551, CNAG_06558, CNAG_06559, CNAG_06560, CNAG_07659, CNAG_06576, CNAG_06599, CNAG_06612, CNAG_06621,
CNAG_06625, CNAG_06628, CNAG_06633, CNAG_06634, CNAG_06641, CNAG_06658, CNAG_06659, CNAG_06687, CNAG_06689, CNAG_06699, CNAG_05676, CNAG_05678, CNAG_05679, CNAG_05682, CNAG_05683, CNAG_05684, CNAG_05694, CNAG_05699, CNAG_05701, CNAG_05721, CNAG_05724, CNAG_05731, CNAG_05732, CNAG_05745, CNAG_05753,
CNAG_05755, CNAG_05756, CNAG_05761, CNAG_05762, CNAG_05772, CNAG_05792, CNAG_05800, CNAG_05814, CNAG_05826, CNAG_05844, CNAG_05853, CNAG_05863, CNAG_05875, CNAG_05876, CNAG_07681, CNAG_05889, CNAG_05894, CNAG_05907, CNAG_05918, CNAG_05920, CNAG_05925, CNAG_05926, CNAG_05939, CNAG_07686, CNAG_07695,
CNAG_05972, CNAG_03098, CNAG_03109, CNAG_03135, CNAG_03142, CNAG_03143, CNAG_03144, CNAG_03147, CNAG_03148, CNAG_03149, CNAG_03155, CNAG_03156, CNAG_03158, CNAG_03159, CNAG_03161, CNAG_03165, CNAG_03171, CNAG_03184, CNAG_03190, CNAG_03196, CNAG_03198, CNAG_07716, CNAG_03203, CNAG_07718, CNAG_03231,
CNAG_03239, CNAG_03242, CNAG_03243, CNAG_03245, CNAG_03246, CNAG_03251, CNAG_03274, CNAG_03283, CNAG_03287, CNAG_03290, CNAG_03314, CNAG_03316, CNAG_03322, CNAG_03328, CNAG_03332, CNAG_03337, CNAG_03345, CNAG_03358, CNAG_03360, CNAG_03369, CNAG_03385, CNAG_03395, CNAG_03402, CNAG_03419, CNAG_03435,
CNAG_03436, CNAG_03451, CNAG_03456, CNAG_03475, CNAG_03476, CNAG_03482, CNAG_03487, CNAG_03489, CNAG_07739, CNAG_03511, CNAG_03513, CNAG_03516, CNAG_03523, CNAG_03539, CNAG_03540, CNAG_03541, CNAG_03553, CNAG_03566, CNAG_07747, CNAG_03577, CNAG_03588, CNAG_06978, CNAG_06993, CNAG_06969, CNAG_04104,
CNAG_04105, CNAG_04106, CNAG_04107, CNAG_04108, CNAG_04114, CNAG_07756, CNAG_04118, CNAG_04119, CNAG_04121, CNAG_04148, CNAG_04149, CNAG_04153, CNAG_04183, CNAG_04187, CNAG_04193, CNAG_04206, CNAG_04217, CNAG_04219, CNAG_04235, CNAG_04238, CNAG_04242, CNAG_04245, CNAG_04253, CNAG_04259, CNAG_04288,
CNAG_04292, CNAG_04303, CNAG_04305, CNAG_04306, CNAG_04307, CNAG_04308, CNAG_04313, CNAG_04322, CNAG_04334, CNAG_04345, CNAG_04350, CNAG_04351, CNAG_04372, CNAG_04386, CNAG_04387, CNAG_07765, CNAG_07766, CNAG_04392, CNAG_04406, CNAG_04412, CNAG_04417, CNAG_04441, CNAG_04443, CNAG_04445, CNAG_04455,
CNAG_04475, CNAG_04478, CNAG_04479, CNAG_04496, CNAG_04501, CNAG_04531, CNAG_04541, CNAG_07780, CNAG_07000, CNAG_07839, CNAG_04914, CNAG_04907, CNAG_04891, CNAG_04889, CNAG_04884, CNAG_04876, CNAG_04875, CNAG_04869, CNAG_04861, CNAG_04858, CNAG_04857, CNAG_04855, CNAG_04844, CNAG_07846, CNAG_04803,
CNAG_04799, CNAG_04788, CNAG_04771, CNAG_04762, CNAG_04752, CNAG_04750, CNAG_04749, CNAG_04746, CNAG_04726, CNAG_04698, CNAG_04696, CNAG_04692, CNAG_04687, CNAG_04682, CNAG_04676, CNAG_04670, CNAG_04664, CNAG_04659, CNAG_04657, CNAG_07857, CNAG_04640, CNAG_04637, CNAG_04631, CNAG_04630, CNAG_04626,
CNAG_04620, CNAG_04608, CNAG_04607, CNAG_04605, CNAG_04603, CNAG_04587, CNAG_04581, CNAG_04574, CNAG_07862, CNAG_07864, CNAG_04566, CNAG_07866, CNAG_04557, CNAG_01463, CNAG_01471, CNAG_01486, CNAG_01492, CNAG_07591, CNAG_01518, CNAG_01520, CNAG_01525, CNAG_01529, CNAG_01531, CNAG_01534, CNAG_01535,
CNAG_01537, CNAG_01539, CNAG_01548, CNAG_01549, CNAG_01555, CNAG_01558, CNAG_01566, CNAG_01569, CNAG_01578, CNAG_01588, CNAG_01593, CNAG_01603, CNAG_01621, CNAG_01622, CNAG_01636, CNAG_01640, CNAG_01648, CNAG_01666, CNAG_01667, CNAG_01668, CNAG_01726, CNAG_01730, CNAG_01741, CNAG_01743, CNAG_01751,
CNAG_01756, CNAG_01776, CNAG_01780, CNAG_01788, CNAG_01811, CNAG_01840, CNAG_01846, CNAG_01852, CNAG_01853, CNAG_01861, CNAG_01877, CNAG_01890, CNAG_01896, CNAG_01897, CNAG_01907, CNAG_01912, CNAG_01919, CNAG_01920, CNAG_01941, CNAG_01942, CNAG_01951, CNAG_01954, CNAG_01959, CNAG_01970, CNAG_01976,
CNAG_01989, CNAG_01990, CNAG_02008, CNAG_05990, CNAG_06002, CNAG_06005, CNAG_06012, CNAG_06056, CNAG_06075, CNAG_06079, CNAG_06103, CNAG_06109, CNAG_06113, CNAG_06127, CNAG_06134, CNAG_06136, CNAG_06140, CNAG_06141, CNAG_06153, CNAG_06162, CNAG_06167, CNAG_06168, CNAG_06174, CNAG_06182, CNAG_06204,
CNAG_06214, CNAG_06221, CNAG_06222, CNAG_06226, CNAG_06239, CNAG_06246, CNAG_07922, CNAG_06279, CNAG_07927, CNAG_06282, CNAG_06289, CNAG_06295, CNAG_06309, CNAG_06324, CNAG_06335, CNAG_06345, CNAG_06354, CNAG_06359, CNAG_06370, CNAG_06380, CNAG_06384, CNAG_06385, CNAG_07936, CNAG_06399, CNAG_06404,
CNAG_06431, CNAG_06434, CNAG_06451, CNAG_06453, CNAG_06456, CNAG_06460, CNAG_06472, CNAG_06487, CNAG_06499, CNAG_06511, CNAG_06515, CNAG_06520, CNAG_05333, CNAG_08020, CNAG_05339, CNAG_05359, CNAG_05366, CNAG_05372, CNAG_05391, CNAG_05400, CNAG_05401, CNAG_05412, CNAG_05429, CNAG_05435, CNAG_05449,
CNAG_05450, CNAG_05468, CNAG_08026, CNAG_05496, CNAG_05499, CNAG_07884, CNAG_05513, CNAG_05522, CNAG_05525, CNAG_05534, CNAG_05535, CNAG_05540, CNAG_05541, CNAG_05551, CNAG_05555, CNAG_05556, CNAG_05563, CNAG_05576, CNAG_05599, CNAG_05600, CNAG_07889, CNAG_05649, CNAG_05651, CNAG_05652, CNAG_05653,
CNAG_05654, CNAG_05655, CNAG_05657, CNAG_05658, CNAG_05662, CNAG_09001, CNAG_09007, CNAG_09010
